Organism: Dictyostelium discoideum
Source: Gene Ontology annotations (dictyBase)

Targets (1):
- H2Bv3 (Q54LP8), histone H2B domain-containing protein: target of NAD+-protein mono-ADP-ribosyltransferase activity, direct assay, PMID 28252050

Protein: adprt1A
Regulator gene: DDB_G0278741, NAD+ ADP-ribosyltransferase
